Pathway figure: Genes within the cGMP-PKG-Ca2+ signaling pathway altered via alternative splicing in the myocardium of DM and ChD mice
Paper: Genes of the cGMP-PKG-Ca2+ signaling pathway are alternatively spliced in cardiomyopathy: Role of RBFOX2. Xianxiu Wan, et al. Biochim Biophys Acta Mol Basis Dis. ;1866(3):165620-165620. PMC6954967, F8
Automatic matches of the figure's words to Homo sapiens gene names (unchecked): HDAC7, MEF2A, MEF2D, CACNA1C, ARHGEF10, PPP1R12A

Caption: Schematic representation of processes and cGMP-PKG-Ca2+signaling cascades affected via AS in the heart under ChD and diabetic conditions are shown. The genes that were identified to be alternatively spliced and encode for proteins involved in Ca2+ flux, Ca2+signaling and contractile activity are shown in bold/italics font. Genes of the signaling cascade identified to be affected via alternative splicing under diabetic conditions are labeled in red, in ChD hearts in blue, and common in both diseases in yellow color. Please see for gene/protein names, molecular functional details, and summarized results. Briefly, in the heart, cGMP is activated by nitric oxide and natriuretic peptides and its downstream effects are mediated by cGMP-dependent protein kinase (PKG). PKG phosphorylates several proteins including PLC-beta and plays an essential role in regulation of Ca2+signaling and contraction and relaxation of cardiac myocytes. For example, PKG/PLC-β influence the function of plasma membrane Ca2+ ATPase (PMCA1), L-type Ca2+ channel (CACNA1C), Inositol trisphosphate receptor (IP3R), and SERCA3 that together determine the intracellular calcium homeostasis during muscle excitation, contraction and relaxation. Genes encoding for calcium sensing Rho guanine nucleotide exchange factor 10 (Arhgef10) and myosin phosphatase (MyPT) that regulate actin-myosin interaction were also impacted by alternative splicing in ChD and/or DM heart. Phosphodiesterases (PDE2, PDE3) catabolize the cGMP/cAMP and inhibit PKG activation.We have found that AS changes in the genes of the cGMP-PKG-Ca2+signaling pathway in ChD and DM hearts. Atp2b1, and Mef2a were similarly mis-spliced in both ChD and DM hearts and were regulated by RBFOX2. Cacna1c, Itpr, Ppp1r12a were differentially spliced in the heart of diabetic mice; and Arhgef10 and Atp2a3 were differentially spliced in the heart of ChD mice. The AS events can impact the function of the target genes [, ] and T. cruzi infection is linked to increased risk of DM in Chagas patients (reviewed in []). We propose that DM can potentially exacerbate the AS-induced dysregulation of cGMP-PKG-Ca2+pathway and the severity of cardiomyopathy and heart failure in Chagas disease.
